Equation: 7-[(3S)-3-amino-3-carboxypropyl]wyosine(37) in tRNA(Phe) + 2-oxoglutarate + O2 = 7-(2-hydroxy-3-amino-3-carboxypropyl)wyosine(37) in tRNA(Phe) + succinate + CO2
Left side:
- 7-[(3S)-3-amino-3-carboxypropyl]wyosine(37) in tRNA(Phe): GENERIC:10379; reactive part 7-[(3S)-3-amino-3-carboxypropyl]wyosine 5'-phosphate residue (CHEBI:73543, position 37)
- 2-oxoglutarate [2-oxoglutarate(2−)]: CHEBI:16810; formula C5H4O5, charge -2; SMILES O=C([O-])CCC(=O)C(=O)[O-]
- O2 [dioxygen]: CHEBI:15379; formula O2, charge 0; SMILES O=O
Right side:
- 7-(2-hydroxy-3-amino-3-carboxypropyl)wyosine(37) in tRNA(Phe): GENERIC:11848; reactive part 7-(2-hydroxy-3-amino-3-carboxypropyl)wyosine residue (CHEBI:73603)
- succinate [succinate(2−)]: CHEBI:30031; formula C4H4O4, charge -2; SMILES O=C([O-])CCC(=O)[O-]
- CO2 [carbon dioxide]: CHEBI:16526; formula CO2, charge 0; SMILES O=C=O
Reaction SMILES (left to right): *O[C@H]1[C@@H](O)[C@H](N2C=NC3=C2N(C)/C2=N/C(C)=C(/CC[C@H]([NH3+])C(=O)[O-])N2C3=O)O[C@@H]1COP(*)(=O)[O-].O=C([O-])CCC(=O)C(=O)[O-].O=O>>*O[C@H]1[C@@H](O)[C@H](N2C=NC3=C2N(C)/C2=N/C(C)=C(/CC(O)[C@H]([NH3+])C(=O)[O-])N2C3=O)O[C@@H]1COP(*)(=O)[O-].O=C([O-])CCC(=O)[O-].O=C=O
Status: approved, chemically balanced.

Enzymes curated in Swiss-Prot (4 proteins, 4 organisms):
- Homo sapiens (Human): TYW5 (A2RUC4; physiological direction left-to-right; experimental; PMID:20739293, PMID:20972222)
- Danio rerio (Zebrafish) (Brachydanio rerio): tyw5 (Q08BV2; physiological direction left-to-right; by similarity)
- Gallus gallus (Chicken): TYW5 (E1C7T6; physiological direction left-to-right; by similarity)
- Mus musculus (Mouse): Tyw5 (A2RSX7; physiological direction left-to-right; by similarity)

Literature: PMID:20739293, PMID:20972222

Enzyme classification: EC 1.14.11.42, tRNA(Phe) (7-(3-amino-3-carboxypropyl)wyosine(37)-C(2))-hydroxylase
Gene Ontology function: GO:0102524 tRNA(Phe) (7-(3-amino-3-carboxypropyl)wyosine37-C2)-hydroxylase activity
Cross-references: MetaCyc RXN-14538; KEGG R10522
Rhea entry RHEA:37899.
